Vps54 mouse PMID:11403940
GO-CAM causal activity model. Organism: Mus musculus.

Activities:
1. activity of Vps54 [PMID 11403940]
   occurs in: central nervous system nerve [PMID 11403940]
   part of: apoptotic DNA fragmentation [PMID 11403940]
2. activity of Vps54 [PMID 11403940]
   part of: skeletal muscle tissue development [PMID 11403940]
3. activity of Vps54 [PMID 11403940]
   part of: post-embryonic forelimb morphogenesis [PMID 11403940]
4. activity of Vps54 [PMID 11403940]
   part of: vacuole organization [PMID 11403940]

Gene products: Vps54